EC 4.2.3.224: allokutznerene synthase

Reaction catalysed:
- (2E,6E,10E)-geranylgeranyl diphosphate = allokutznerene + diphosphate
Comments:
- A diterpene synthase isolated from the bacterium Allokutzneria albata.
- It also produces phomopsene (EC 4.2.3.222) and traces of (-)-spiroviolene (EC 4.2.3.158).
Class: Lyases (EC 4.-.-.-) > Carbon-oxygen lyases (EC 4.2.-.-) > Acting on phosphates (EC 4.2.3.-)
Rhea reactions: (2E,6E,10E)-geranylgeranyl diphosphate = allokutznerene + diphosphate (RHEA:78983)
Cofactors recorded on its proteins: Mg(2+) (1)
Pathways recorded on its proteins:
- Secondary metabolite biosynthesis; terpenoid biosynthesis (1)

Swiss-Prot proteins (1 in 1 organisms):
- Allokutzneria albata (Kibdelosporangium albatum): SAMN04489726_3184 (A0A1G9VRW7)
